Ligand: Melatonin
Organism: Mus musculus

Receptors in cell-cell communication lists:
Mtnr1a (Melatonin receptor type 1A): listed by MEBOCOST; metabolite receptor; PMID 26067916
Mtnr1b (Melatonin receptor type 1B): listed by MEBOCOST; metabolite receptor; PMID 28708046, 19651812, 25132852, 25160745, 33220095, 31901302, 29590381, 26440713